chondroitin biosynthesis

Organisms with evidence: Homo sapiens
Source: MetaCyc
The source copy stores no step order; order and directions below are inferred from shared metabolites.

Steps:
1. UDP-N-acetyl-α-D-galactosamine + a 3-O-[β-D-GlcA-(1→3)-β-D-Gal-(1→3)-β-D-Gal-(1→4)-β-D-Xyl]-L-seryl-[protein] => a 3-O-[β-D-GalNAc-(1→4)-β-D-GlcA-(1→3)-β-D-Gal-(1→3)-β-D-Gal-(1→4)-β-D-Xyl]-L-seryl-[protein] + H+ + UDP (EC 2.4.1.174; 2.4.1.174-RXN)
   enzyme: glucuronylgalactosylproteoglycan 4-β-N-acetylgalactosaminyltransferase [Homo sapiens], encoded by CSGALNACT1 (UNQ656/PRO1287), CSGALNACT2 (PRO0082); located in Golgi membrane
2. UDP-α-D-glucuronate + a 3-O-[β-D-GalNAc-(1→4)-β-D-GlcA-(1→3)-β-D-Gal-(1→3)-β-D-Gal-(1→4)-β-D-Xyl]-L-seryl-[protein] => a 3-O-[β-D-GlcA-(1→3)-β-D-GalNAc-(1→4)-β-D-GlcA-(1→3)-β-D-Gal-(1→3)-β-D-Gal-(1→4)-β-D-Xyl]-L-seryl-[protein] + UDP + H+ (EC 2.4.1.226; RXN-16324)
   enzyme: N-acetylgalactosaminyl-proteoglycan 3-β-glucuronosyltransferase [Homo sapiens], encoded by CHSY3 (Q70JA7), CHSY1 (UNQ756/PRO1487); cofactors: Mn2+; located in Golgi membrane
   enzyme: chondroitin sulfate 3-β-glucuronosyltransferase [Homo sapiens], encoded by CHPF2 (UNQ299/PRO339); located in Golgi membrane
   enzyme: N-acetylgalactosaminyl-proteoglycan 3-β-glucuronosyltransferase [Homo sapiens], encoded by CHPF (UNQ651/PRO1281); located in Golgi membrane
3. UDP-N-acetyl-α-D-galactosamine + a 3-O-[β-D-GlcA-(1→3)-β-D-GalNAc-(1→4)-β-D-GlcA-(1→3)-β-D-Gal-(1→3)-β-D-Gal-(1→4)-β-D-Xyl]-L-seryl-[protein] => a 3-O-[β-D-GalNAc-(1→4)-β-D-GlcA-(1→3)-β-D-GalNAc-(1→4)-β-D-GlcA-(1→3)-β-D-Gal-(1→3)-β-D-Gal-(1→4)-β-D-Xyl]-L-seryl-[protein] + H+ + UDP (EC 2.4.1.175; RXN-16325)
   enzyme: glucuronosyl-N-acetylgalactosaminyl-proteoglycan 4-β-N-acetylgalactosaminyltransferase [Homo sapiens], encoded by CHSY1 (UNQ756/PRO1487), CHSY3 (Q70JA7); cofactors: Mn2+; located in Golgi membrane
   enzyme: glucuronylgalactosylproteoglycan 4-β-N-acetylgalactosaminyltransferase [Homo sapiens], encoded by CSGALNACT1 (UNQ656/PRO1287), CSGALNACT2 (PRO0082); located in Golgi membrane
   enzyme: glucuronosyl-N-acetylgalactosaminyl-proteoglycan 4-β-N-acetylgalactosaminyltransferase [Homo sapiens], encoded by CHPF (UNQ651/PRO1281); located in Golgi membrane

Genes (6): CSGALNACT1, CSGALNACT2, CHSY3, CHSY1, CHPF2, CHPF

Identifier: PWY-6566
Pathway class: Glycosaminoglycan Biosynthesis
Part of: superpathway of chondroitin sulfate biosynthesis; superpathway of dermatan sulfate biosynthesis
Expected taxonomic range: Metazoa
